Pathway: riboflavin biosynthesis
Organism: Bacillus cytotoxicus (strain DSM 22905 / CIP 110041 / 391-98 / NVH 391-98)

Class: Cofactor biosynthesis

Sub-pathway: 2-hydroxy-3-oxobutyl phosphate from D-ribulose 5-phosphate
Step 1 of 1: Riboflavin biosynthesis protein RibBA, gene ribBA (Bcer98_2810), UniProt A7GSD5, EC 4.1.99.12, 3.5.4.25
  D-ribulose 5-phosphate = (2S)-2-hydroxy-3-oxobutyl phosphate + formate + H(+) [RHEA:18457]
  GTP + 4 H2O = 2,5-diamino-6-hydroxy-4-(5-phosphoribosylamino)-pyrimidine + formate + 2 phosphate + 3 H(+) [RHEA:23704]
  Cofactors: Mg(2+), Mn(2+), Zn(2+)
  Function: Catalyzes the conversion of D-ribulose 5-phosphate to formate and 3,4-dihydroxy-2-butanone 4-phosphate.
  Function: Catalyzes the conversion of GTP to 2,5-diamino-6-ribosylamino-4(3H)-pyrimidinone 5'-phosphate (DARP), formate and pyrophosphate.
  Evidence for the pathway: by sequence model

Sub-pathway: 5-amino-6-(D-ribitylamino)uracil from GTP
Step 1 of 4: Riboflavin biosynthesis protein RibBA, gene ribBA (Bcer98_2810), UniProt A7GSD5, EC 4.1.99.12, 3.5.4.25
  D-ribulose 5-phosphate = (2S)-2-hydroxy-3-oxobutyl phosphate + formate + H(+) [RHEA:18457]
  GTP + 4 H2O = 2,5-diamino-6-hydroxy-4-(5-phosphoribosylamino)-pyrimidine + formate + 2 phosphate + 3 H(+) [RHEA:23704]
  Cofactors: Mg(2+), Mn(2+), Zn(2+)
  Evidence for the pathway: by sequence model
